Pathway figure: Interaction network constructed for genes involved in central carbon metabolism in cancer (hsa05230)  limited to Homo sapiens (https://genemania
Paper: Role of Receptor for Advanced Glycation End-Products in Endometrial Cancer: A Review. Kamila Zglejc-Waszak, et al. Cancers (Basel). 2024 Sep;16(18). PMC11430655, F1
Text mining of the figure suggests these Homo sapiens genes: NR2F1, CLYBL, PKLR, CCNA1, ENO3, PKM, LDHB, ENO4, PGAM1, ENO2, PGAM2, RUNX3, RUNX1, AGER, SLC7A11, SLC7A5, LDHA, BSG, RUNX2, SLC25A1, ENOSF1, PDK1, PDP2, PDPR, SLC3A2, PDP1, COL6A3, SLC7A10, LAMA4, NAALAD2

Caption: Interaction network constructed for genes involved in central carbon metabolism in cancer (hsa05230) [4] limited to Homo sapiens (https://genemania.org/) [24]. The GeneMANIA is a prediction server used for biological network integration for gene prioritization and predicting gene function. The server additionally adds genes based on known interactions. Additional genes are represented by gray, unstriped circles. Selected genes are represented by circles with stripes. The colors of the line suggest the type of interaction, that is, red—physical interactions; purple—co-expression; orange—predicted; blue—co-localization; light blue—pathway; green—genetic interactions; olive—shared protein domains. Interactors are shown with the official gene symbol. NAALAD2 is the only gene found outside the network. Most studies indicate that NAALAD2 is involved in prostate cancer. Sidorkiewicz et al. [4] may be the first to have correlated this gene with endometrial cancer (EC). However, the expression of NAALAD2 was decreased in the endometrium during cancer [4]. Abbreviations: AGER—the gene encoding receptor advanced glycation end-products; ENO2—enolase 2; ENO1—enolase 1; PKM—pyruvate kinase isozymes M1/M2; PGAM2—phosphoglycerate mutase 2; ENO3—enolase 3; CCNA1—cyclin A1; ENO4—enolase 4; ENOSF1—enolase superfamily member 1; CLYBL—citramalyl-CoA lyase; NAALAD2—N-acetylated alpha-linked acidic dipeptidase 2; LAMA4—laminin subunit alpha 4; COL6A3—collagen type VI alpha 3 chain; NR2F1—nuclear receptor subfamily 2 group F member 1; PDP2—pyruvate dehydrogenase phosphatase catalytic subunit 2; PDPR—pyruvate dehydrogenase phosphatase regulatory subunit; PDP1—pyruvate dehydrogenase phosphatase catalytic subunit 1; PDK1—pyruvate dehydrogenase kinase 1; RUNX1—RUNX family transcription factor 1; RUNX2—RUNX family transcription factor 2; RUNX3—RUNX family transcription factor 3; CCNA1—cyclin A1; LDHA—lactate dehydrogenase A; LDHB—lactate dehydrogenase B; BSG—basigin; PKLR—pyruvate kinase L/R; PGAM1—phosphoglycerate mutase 1; SLC25A1—solute carrier family 25 member 1; SLC7A5—solute carrier family 7 member 5; SLC7A8—solute carrier family 7 member 8; SLC7A11—solute carrier family 7 member 11. N/A—not applicable. See File S1
